Pathway: gluconeogenesis
Organism: Haemophilus ducreyi (strain 35000HP / ATCC 700724)

Class: Carbohydrate biosynthesis

Member: Fructose-1,6-bisphosphatase class 1, gene fbp (HD_0702), UniProt Q7VN74, EC 3.1.3.11
  beta-D-fructose 1,6-bisphosphate + H2O = beta-D-fructose 6-phosphate + phosphate [RHEA:11064]
  Cofactors: Mg(2+)
  Location: Cytoplasm
  Evidence for the pathway: by sequence model
Member: Phosphoenolpyruvate carboxykinase (ATP), gene pckA (HD_1331), UniProt Q7VLT3, EC 4.1.1.49
  oxaloacetate + ATP = phosphoenolpyruvate + ADP + CO2 [RHEA:18617]
  Cofactors: Mn(2+)
  Location: Cytoplasm
  Function: Involved in the gluconeogenesis. Catalyzes the conversion of oxaloacetate (OAA) to phosphoenolpyruvate (PEP) through direct phosphoryl transfer between the nucleoside triphosphate and OAA.
  Evidence for the pathway: by sequence model
Member: Glucose-6-phosphate isomerase, gene pgi (HD_0418), UniProt Q7VNR9, EC 5.3.1.9
  alpha-D-glucose 6-phosphate = beta-D-fructose 6-phosphate [RHEA:11816]
  Location: Cytoplasm
  Function: Catalyzes the reversible isomerization of glucose-6-phosphate to fructose-6-phosphate.
  Evidence for the pathway: by sequence model
Member: Triosephosphate isomerase, gene tpiA (HD_0762), UniProt Q7VN27, EC 5.3.1.1
  D-glyceraldehyde 3-phosphate = dihydroxyacetone phosphate [RHEA:18585]
  Location: Cytoplasm
  Function: Involved in the gluconeogenesis. Catalyzes stereospecifically the conversion of dihydroxyacetone phosphate (DHAP) to D-glyceraldehyde-3-phosphate (G3P).
  Evidence for the pathway: by sequence model
